(4-chloro-2-((2-methyl-5-(propylsulfonyl)phenyl)ethynyl)phenoxy)acetic acid
organism not stated, Comparative Toxicogenomics Database, MeSH C568957

Interactions in context:
- (4-chloro-2-((2-methyl-5-(propylsulfonyl)phenyl)ethynyl)phenoxy)acetic acid binds to and results in decreased activity of PTGDR protein (PMID 21916510)
